CKAP5: innate immunity interactions
Curated in InnateDB. Organism: Homo sapiens.

CKAP5 interacts with Stat3 (physical association). pull down, epithelial cell, embryonic kidney cell line, PMID 24013128
PLCG1 interacts with CKAP5 (physical association). peptide array, PMID 17474147